Organism: Homo sapiens

Ligands in cell-cell communication lists:
1. MLLT4: listed by Ramilowski 2015, iTALK; literature supported

Receptor: PVRL1